MNXR194608: reaction in the MetaNetX namespace

Reaction: GDP (MNXM1103285) + alpha-D-mannosyl-(1->3)-N-acetyl-alpha-D-galctosaminyl-1-diphospho-di-trans,octa-cis-undecaprenol (MNXM1128596) + H(+) (MNXM1) = GDP-alpha-D-mannose (MNXM1104188) + N-acetyl-alpha-D-galactosaminyl-di-trans,octa-cis-undecaprenyl diphosphate (MNXM1368155)
Mass and charge balanced.
EC numbers: 2.4.1

The same reaction in each source database:
- MetaCyc RXN-22166: GDP-alpha-D-mannose + alpha-D-GalNAc-PP-Und => GDP + alpha-D-Man-(1->3)-alpha-D-GalNAc-PP-Und + H+
- Rhea 66492: N-acetyl-alpha-D-galactosaminyl-di-trans,octa-cis-undecaprenyl diphosphate + GDP-alpha-D-mannose = alpha-D-mannosyl-(1->3)-N-acetyl-alpha-D-galctosaminyl-1-diphospho-di-trans,octa-cis-undecaprenol + GDP + H(+)
